Pathway: UMP biosynthesis via salvage pathway
Organism: Photorhabdus laumondii subsp. laumondii (strain DSM 15139 / CIP 105565 / TT01) (Photorhabdus luminescens subsp. laumondii)

Class: Pyrimidine metabolism

Sub-pathway: UMP from uracil
Step 1 of 1: Uracil phosphoribosyltransferase, gene upp (plu2759), UniProt Q7N3F8, EC 2.4.2.9
  UMP + diphosphate = 5-phospho-alpha-D-ribose 1-diphosphate + uracil [RHEA:13017]
  Cofactors: Mg(2+)
  Regulation: Allosterically activated by GTP.
  Evidence for the pathway: by sequence model

Sub-pathway: UMP from uridine
Step 1 of 1: Uridine kinase, gene udk (plu1556), UniProt Q7N6J4, EC 2.7.1.48
  uridine + ATP = UMP + ADP + H(+) [RHEA:16825]
  cytidine + ATP = CMP + ADP + H(+) [RHEA:24674]
  Location: Cytoplasm
  Evidence for the pathway: by sequence model
